Locomotor activity, decreased leads to Decreased, Reproductive Success
Key event relationship 1500, AOP-Wiki
Upstream event: Locomotor activity, decreased
Downstream event: Decreased, Reproductive Success

Taxa (evidence): Japanese quail, Cynops pyrrhogaster
Life stages: Adult, reproductively mature
Sex: Male

Part of:
- Inhibition of CYP7B activity leads to decreased reproductive success via decreased locomotor activity (AOP 218)

Description:
A decrease in locomotor activity can be detrimental for the animal since it can limit exploration of territory, search for mating partner, and food consumption. It can also increase vulnerability to predation. Thus, a decrease in locomotor activity can have multiple effects that synergetically contribute to decreasing reproductive success.

Biological plausibility:
Locomotor performance measured in the laboratory has frequently been used as a surrogate for fitness in animals (Bennett and Huey, 1990). In an environment with easily accessible food, the impact of a decreased locomotor activity are minimal. However, in a hostile environment that requires extensive foraging, insufficient locomotor activity can limit food intake and induce energetic deficit which, in turn, affects the energy available for reproduction. Similarly, a decreased locomotor activity is likely to limit the ability to escape predation and, consequently, to impair reproduction.
In a context of high competition between males for sexually-matured females, a decreased locomotor activity can limit the reproductive success.

Empirical evidence:
In nature, locomotion, feeding and mate searching are interrelated behaviors.
- In a behavioral experiment, it was concluded that locomotor activity was correlated with the chemo-investigative behavior of nose tapping, a behavior used in both foraging and mate searching in the plethodontid salamanders (Schubert et al., 2006).
- It is predicted that suppression of locomotor activity by an acute stressor likely incurs costs to foraging and reproduction in salamender (Desmognathus ochrophaeus) (Ricciardella et al., 2010).
- In lizards, male behaviour (including social interactions and general locomotion) had a positive correlation that explained 81% of fertilization success. More active males sired offspring from more clutches (R2=0.9, F 1,7 = 56.12; P = 0.002). This correlation could be the result of an increased probability of encountering receptive female and thus reproductive success when male are active and traverse their territory (Keogh et al., 2012).
- The same observation was made in bird and newt. Indeed, increased locomotory activity in breeding male is believed to contribute to the rapid encounter of the male with a sexually mature female (Jones et al., 2001; Tsutsui et al., 2013).
- Lizards exposed to pesticides had decreased fitness caused by a decrease in locomotor performance. This sublethal effect is believed to decrease individual’s ability to avoid predators, capture prey, and defend territories (DuRant et al., 2007).

Quantitative understanding:
It is reasonnable to believe that all mobile animals using sexual reproduction could experience a decline in reproductive success following a decreased locomotor activity.

References:
Bennett A.F., Huey R.B., Studying the evolution of physiological performance, Oxford Surv. Evol. Biol., 7 (1990), pp. 251-284
DuRant S.E., Hopkins W.A., Talent L.G., Impaired terrestrial and arboreal locomotor performance in the western fence lizard after exposure to an AChE-inhibiting pesticide, Environmental Pollution, Volume 149, Issue 1, 2007, Pages 18-24,
E.K.M. Jones , N.B. Prescott , P. Cook , R.P. White & C.M. Wathes (2001) Ultraviolet light and mating behaviour in domestic broiler breeders, British Poultry Science, 42:1, 23-32
Gavrilov V.V., Veselovskaya E.O., Gavrilov V.M., Goretskaya M.Y, and Morgunova G.V. (2013). Diurnal Rhythms of Locomotor Activity, Changes in Body Mass and Fat Reserves, Standard Metabolic Rate, and Respiratory Quotient in the FreeLiving Coal Tit (Parus ater) in the Autumn–Winter Period. Biology Bulletin, Vol. 40-8, pp. 678–683.
Keogh JS, Noble DWA, Wilson EE, Whiting MJ (2012) Activity Predicts Male Reproductive Success in a Polygynous Lizard. PLoS ONE 7(7): e38856
Ricciardella L.F., Bliley J.M., Feth C.C., Woodley S.K. (2010). Acute stressors increase plasma corticosterone and decrease locomotor activity in a terrestrial salamander (Desmognathus ochrophaeus), Physiology & Behavior, Vol.101-1, pp. 81-86
Schubert S.N., Houck L.D., Feldhoff P.W., Feldhoff R.C., Woodley S.K. (2006). Effects of androgens on behavioral and vomeronasal responses to chemosensory cues in male terrestrial salamanders (Plethodon shermani). Horm Behav, 50, pp. 469–476
Tsutsui, Kazuyoshi et al. “New Biosynthesis and Biological Actions of Avian Neurosteroids.” Journal of Experimental Neuroscience 7 (2013): 15–29. PMC. Web. 26 June 2017.